HINT1 (histidine triad nucleotide binding protein 1)
Signalling relations curated in SPIKE. Organism: Homo sapiens.

Interacts with: VHL (Y2H) [PMID 17145710]; HLA-B (Y2H) [PMID 17145710, 17353931]